Reaction: H(+) (MNXM1) + indole-3-methanol (MNXM5182) + L-ascorbate (MNXM727871) = ascorbigen (MNXM726115) + H2O (WATER)
Mass and charge balanced.

The same reaction in each source database:
- ModelSEED: L-Ascorbate + H+ + indole-3-carbinol = H2O + ascorbigen

Names: RXNQT-4358.c

Source identifiers: ModelSEED rxn27082
MetaNetX MNXR177975
